Operon: yjcB
Organism: Escherichia coli K-12 MG1655
Source: RegulonDB 14.5
Location: 4274760-4275041, reverse strand
Promoter sequences: the transcription start is the capital letter

Genes in order:
1. yjcB (b4060): uncharacterized protein YjcB

Transcription units:
- yjcB, from promoter yjcBp, start -123 from yjcB, sequence aaaagtcacggcctaatatggctaacaaacaatcaattgtgatatagttcacaaaattaaTgaaacaaacagagtgtttca; activated by SoxR. Weak evidence.
